Reaction catalysed:
- isoquinoline + A + H2O = isoquinolin-1(2H)-one + AH2
Rhea reactions: isoquinoline + A + H2O = isoquinolin-1(2H)-one + AH2 (RHEA:11588)

Swiss-Prot proteins (2 in 1 organisms):
- Brevundimonas diminuta (Pseudomonas diminuta): iorA (Q51697), iorB (Q51698)

This is EC 1.3.99.16, isoquinoline 1-oxidoreductase.
Class: Oxidoreductases (EC 1.-.-.-) > Acting on the CH-CH group of donors (EC 1.3.-.-) > With other acceptors (EC 1.3.99.-)
Comments:
- The enzyme from Pseudomonas diminuta is specific toward N-containing N-heterocyclic substrates, including isoquinoline, isoquinolin-5-ol, phthalazine and quinazoline.
- Electron acceptors include 1,2-benzoquinone, cytochrome c, ferricyanide, iodonitrotetrazolium chloride (INT), nitroblue tetrazolium (NBT), Meldola blue and phenazine methosulfate.
